Relations of Homo sapiens OASL in Comparative Toxicogenomics Database, through Pathway Commons
This database curates links between chemicals and genes. Its gene-to-gene pairs are inferred by rule, often only because both genes are linked to the same chemical, so the cited papers may not show a direct effect.

OASL has its expression controlled by PPARA [PMID 19710929].
OASL is affected by 1-nitropyrene [PMID 19041380]; 17beta-estradiol [PMID 19619570, 21185374]; 2,2',5,5'-tetrachlorobiphenyl [PMID 36804509]; 2,3,7,8-tetrachlorodibenzodioxine [PMID 19619570, 23238561, 34747641]; 6alpha-methylprednisolone [PMID 19192274]; Arsenic [PMID 21291286, 32525701]; BKM120 [PMID 36139627]; Copper [PMID 24690739]; Lactic Acid [PMID 30851411]; N(alpha)-methyl-L-tryptophan [PMID 31054353]; N-Nitrosopyrrolidine [PMID 32234424]; Resveratrol [PMID 25888808]; S-(1,2-dichlorovinyl)-L-cysteine [PMID 35811015]; aldehyde [PMID 25014914]; all-trans-retinoic acid [PMID 33167477]; benzo[a]pyrene [PMID 30453624, 32717239]; bis(2-chloroethyl) sulfide [PMID 25102026]; butanal [PMID 26079696]; cadmium atom [PMID 35301059]; calcitriol [PMID 12040012, 16002434]; cobalt dichloride [PMID 19376846]; crocidolite asbestos [PMID 25351596]; cyclosporin A [PMID 22147139]; dexamethasone [PMID 25047013]; disulfiram [PMID 24690739].
OASL is affected by doxorubicin [PMID 29803840]; fenofibrate [PMID 25572481]; formaldehyde [PMID 28937961]; hydroquinone [PMID 29221148, 31256213]; lipopolysaccharide [PMID 15860229, 22687549, 35811015]; methylarsonous acid [PMID 23487506]; nickel atom [PMID 24768652, 25583101]; nickel sulfate [PMID 22714537]; pentanal [PMID 26079696]; phenobarbital [PMID 19159669]; pirinixic acid [PMID 19710929]; prednisolone [PMID 19192274]; propanal [PMID 26079696]; ribonucleotide; silicon dioxide [PMID 22300531, 25351596, 25895662]; sodium arsenite [PMID 29301061, 34032870]; sodium aurothiomalate [PMID 19192274]; sotorasib [PMID 36139627]; tamibarotene [PMID 15498508]; temozolomide [PMID 31758290]; trametinib [PMID 36139627]; troglitazone [PMID 25572481]; valproic acid [PMID 29154799].